EC 1.1.1.145: 3beta-hydroxy-DELTA5-steroid dehydrogenase (BRENDA) (part 5 of 9)
Reaction: a 3beta-hydroxy-DELTA5-steroid + NAD+ = a 3-oxo-DELTA5-steroid + NADH + H+

KM (continued):
- 0.0341 mM for NAD+ (pH 7.4, 27°C, recombinant wild-type isozyme 3beta-HSD1); Homo sapiens [Thomas 2005]
- 0.0341 mM for NAD+ (wild-type 3beta-HSD1, pH 7.4, 27°C); Homo sapiens [Thomas 2010]
- 0.0341 mM for NAD+ (wild-type, pH 7.4); Homo sapiens [Thomas 2007]
- 0.0346 mM for progesterone; Sus scrofa [Nakajin 1994]
- 0.035 mM for Dehydrolithocholic acid (pH 7.4, 25°C); Homo sapiens [Matsunaga 2008]
- 0.0351 mM for dehydroepiandrosterone (mutant E192A, pH 7.4, 27°C); Homo sapiens [Thomas 2010]
- 0.0351 mM for NAD+ (mutant E192A, pH 7.4, 27°C); Homo sapiens [Thomas 2010]
- 0.036 mM for hexanophenone (pH 7.4, 25°C); Homo sapiens [Matsunaga 2008]
- 0.036 mM for NAD+ (27°C, pH 7.4, S123A mutant 3betaHSD1); Homo sapiens [Thomas 2004a]
- 0.0372 mM for NAD+ (pH 7.4, 27°C, recombinant isozyme 3beta-HSD2 mutant R240Q); Homo sapiens [Thomas 2005]
- 0.0388 mM for NAD+ (pH 7.4, 27°C, recombinant isozyme 3beta-HSD1 mutant Q105M); Homo sapiens [Thomas 2005]
- 0.04 mM for dehydroepiandrosterone (mutant Q105M, pH 7.4, 27°C); Homo sapiens [Thomas 2011b]
- 0.0405 mM for dehydroepiandrosterone (pH 7.4, 27°C, recombinant isozyme 3beta-HSD1 mutant Q105M); Homo sapiens [Thomas 2005]
- 0.042 mM for dehydroepiandrosterone (27°C, pH 7.4, H156Y mutant); Homo sapiens [Thomas 2004b]
- 0.042 mM for dehydroepiandrosterone (27°C, pH 7.4, H156Y mutant 3beta-HSD1); Homo sapiens [Thomas 2002b]
- 0.042 mM for dehydroepiandrosterone (pH 7.4, H156Y mutant); Homo sapiens [Thomas 2002a]
- 0.0424 mM for dehydroepiandrosterone (mutant H156Y, pH 7.4, 27°C); Homo sapiens [Thomas 2011b]
- 0.0424 mM for dehydroepiandrosterone (pH 7.4, 27°C, recombinant mutant H156Y); Homo sapiens [Thomas 2002b]
- 0.045 mM for NAD+; Rattus norvegicus [Koritz 1964]
- 0.04534 mM for pregnenolone (pH 7.2, 30°C); Solanum lycopersicum [Lee 2019]
- 0.0461 mM for 11beta,17alpha,21-trihydroxy-5beta-pregnane-3,20-dione; Sus scrofa [Nakajin 1994]
- 0.0468 mM for NAD+ (mutant C72F, pH 7.4); Homo sapiens [Thomas 2007]
- 0.047 mM for dehydroepiandrosterone (27°C, pH 7.4); Homo sapiens [Thomas 2002a, Thomas 2002b, Thomas 2004b]
- 0.047 mM for dehydroepiandrosterone (pH and temperature not specified in the publication); Homo sapiens [Zhang 2019]
- 0.0473 mM for dehydroepiandrosterone (pH 7.4, 27°C, recombinant wild-type isozyme 3beta-HSD2); Homo sapiens [Thomas 2002b, Thomas 2005]
- 0.0476 mM for NAD+ (mutant C72F, presence of 2-mercatoethanol pH 7.4); Homo sapiens [Thomas 2007]
- 0.048 mM for n-butyrophenone (pH 7.4, 25°C); Homo sapiens [Matsunaga 2008]
- 0.05 mM for pregnenolone (27°C, pH 7.4); Homo sapiens [Thomas 2002b]
- 0.054 mM for valerophenone (pH 7.4, 25°C); Homo sapiens [Matsunaga 2008]
- 0.0564 mM for NAD+ (mutant R195R, pH 7.4, 27°C); Homo sapiens [Thomas 2010]
- 0.0583 mM for testosterone; Sus scrofa [Nakajin 1994]
- 0.0614 mM for NAD+ (pH 7.4, 27°C, recombinant isozyme 3beta-HSD2 mutant Q105M); Homo sapiens [Thomas 2005]
- 0.0621 mM for 13,14-dihydro-15-keto-prostaglandin F2; Sus scrofa [Nakajin 1994]
- 0.0643 mM for dehydroepiandrosterone (mutant D61N, pH 7.4, 27°C); Homo sapiens [Thomas 2010]
- 0.0643 mM for NAD+ (mutant D61N, pH 7.4, 27°C); Homo sapiens [Thomas 2010]
- 0.0703 mM for androstenedione; Sus scrofa [Nakajin 1994]
- 0.0732 mM for NAD+ (mutant C83A, pH 7.4); Homo sapiens [Thomas 2007]
- 0.0827 mM for 11beta,17alpha,21-trihydroxy-5alpha-pregnane-3,20-dione; Sus scrofa [Nakajin 1994]
- 0.086 mM for NAD+ (27°C, pH 7.4); Homo sapiens [Thomas 2002b, Thomas 2004b]
- 0.0863 mM for NAD+ (pH 7.4, 27°C, recombinant wild-type isozyme 3beta-HSD2); Homo sapiens [Thomas 2005]
- 0.0863 mM for NAD+ (pH 7.4, 27°C, wild-type enzyme); Homo sapiens [Pham 2017]
- 0.0863 mM for NAD+ (wild-type 3beta-HSD2, pH 7.4, 27°C); Homo sapiens [Thomas 2010]
- 0.089 mM for 1,4-Naphthoquinone (pH 7.4, 25°C); Homo sapiens [Matsunaga 2008]
- 0.09 mM for pregnenolone (pH 7.8, 30°C); Digitalis lanata [Herl 2007]
- 0.093 mM for (S)-1-tetralol (pH 7.4, 25°C); Homo sapiens [Matsunaga 2008]
- 0.106 mM for NADH (pH 7.8, 30°C); Digitalis lanata [Herl 2007]
- 0.11 mM for 5beta-pregnane-3beta-ol-20-one (NAD+ as cofactor); Digitalis lanata [Finsterbusch 1999]
- 0.114 mM for dehydroepiandrosterone; Sus scrofa [Nakajin 1994]
- 0.116 mM for 5alpha-pregnane-3beta-ol-20-one (pH 7.8, 30°C); Digitalis lanata [Herl 2007]
- 0.12 mM for 5alpha-pregnane-3beta-ol-20-one (NAD+ as cofactor); Digitalis lanata [Finsterbusch 1999]
- 0.12 mM for 6-tert-butyl-2,3-epoxy-5-cyclohexene-1,4-dione (pH 7.4, 25°C); Homo sapiens [Matsunaga 2008]
- 0.122 mM for D-glucose; Sus scrofa [Nakajin 1994]
- 0.123 mM for 5beta-androstane-3,17-dione; Sus scrofa [Nakajin 1994]
- 0.13 mM for 13,14-dihydro-15-keto-prostaglandin F2alpha; Sus scrofa [Nakajin 1994]
- 0.13 mM for androst-5-ene-3beta-ol-17-one (NAD+ as cofactor); Digitalis lanata [Finsterbusch 1999]
- 0.137 mM for 4-Nitroacetophenone; Sus scrofa [Nakajin 1994]
- 0.16 mM for 4-hexanoylpyridine (pH 7.4, 25°C); Homo sapiens [Matsunaga 2008]
- 0.172 mM for NAD+ (cosubstrate pregnenolone, pH 8.5, 37°C); Mycobacterium tuberculosis [Yang 2007]
- 0.18 mM for menadione (pH 7.4, 25°C); Homo sapiens [Matsunaga 2008]
- 0.196 mM for 5alpha-pregnane-3,20-dione (pH 7.8, 30°C); Digitalis lanata [Herl 2007]
- 0.2 mM for 2,3-heptanedione (pH 7.4, 25°C); Homo sapiens [Matsunaga 2008]
- 0.206 mM for 17-hydroxyprogesterone; Sus scrofa [Nakajin 1994]
- 0.217 mM for 5alpha-pregnane-3,20-dione; Sus scrofa [Nakajin 1994]
- 0.221 mM for dehydroepiandrosterone (pH 8.5, 37°C); Mycobacterium tuberculosis [Yang 2007]
- 0.231 mM for 17beta-hydroxy-5beta-androstane-3-one; Sus scrofa [Nakajin 1994]
- 0.2313 mM for pregnenolone (pH 7.8, 30°C); Bufo gargarizans [Xu 2018]
- 0.24 mM for (S)-1-indanol (pH 7.4, 25°C); Homo sapiens [Matsunaga 2008]
- 0.2419 mM for dehydroepiandrosterone (pH 7.8, 30°C); Bufo gargarizans [Xu 2018]
- 0.246 mM for 5beta-pregnane-3,20-dione; Sus scrofa [Nakajin 1994]
- 0.26 mM for NAD+ (pH 7.8, 30°C); Digitalis lanata [Herl 2007]
- 0.27 mM for NAD+ (cosubstrate dehydroepiandrosterone, pH 8.5, 37°C); Mycobacterium tuberculosis [Yang 2007]
- 0.287 mM for D-galactose; Sus scrofa [Nakajin 1994]
- 0.314 mM for 5beta-pregnane-3beta-ol-20-one (pH 7.8, 30°C); Digitalis lanata [Herl 2007]
- 0.319 mM for 4-carboxybenzaldehyde; Sus scrofa [Nakajin 1994]
- 0.32 mM for isatin (pH 7.4, 25°C); Homo sapiens [Matsunaga 2008]
- 0.373 mM for prostaglandin E1; Sus scrofa [Nakajin 1994]
- 0.465 mM for D-glucuronic acid; Sus scrofa [Nakajin 1994]
- 0.466 mM for hydritantin; Sus scrofa [Nakajin 1994]
- 0.467 mM for D-xylose; Sus scrofa [Nakajin 1994]
- 0.55 mM for 2,3-Hexanedione (pH 7.4, 25°C); Homo sapiens [Matsunaga 2008]
- 0.555 mM for Camphorquinone; Sus scrofa [Nakajin 1994]
- 0.642 mM for 5-androsten-3beta-ol-17-one (pH 7.8, 30°C); Digitalis lanata [Herl 2007]
- 0.684 mM for 17beta-hydroxy-5alpha-androstane-3-one; Sus scrofa [Nakajin 1994]
- 0.69 mM for caprinaldehyde; Sus scrofa [Nakajin 1994]
- 0.693 mM for menadione; Sus scrofa [Nakajin 1994]
- 1 mM for 4-benzoylpyridine (pH 7.4, 25°C); Homo sapiens [Matsunaga 2008]
- 1.043 mM for 5alpha-androstane-3,17-dione; Sus scrofa [Nakajin 1994]
- 1.07 mM for D-glyceraldehyde; Sus scrofa [Nakajin 1994]
- 1.4 mM for dimethyl-2-oxo-glutarate (pH 7.4, 25°C); Homo sapiens [Matsunaga 2008]
- 1.663 mM for cyclohexanone; Sus scrofa [Nakajin 1994]
- 1.725 mM for 5beta-pregnane-3,20-dione (pH 7.8, 30°C); Digitalis lanata [Herl 2007]
- 1.966 mM for 4-nitrobenzaldehyde; Sus scrofa [Nakajin 1994]
- 10 mM for 2,3-Pentanedione (pH 7.4, 25°C); Homo sapiens [Matsunaga 2008]
- 13 mM for 4-nitrobenzaldehyde (pH 7.4, 25°C); Homo sapiens [Matsunaga 2008]
- 13 mM for NADP+; Rattus norvegicus [Koritz 1964]
- 2.097 mM for 4-benzylpyridine; Sus scrofa [Nakajin 1994]
- 2.366 mM for Phenylglyoxal; Sus scrofa [Nakajin 1994]
- 2.408 mM for 9,10-phenanthrenequinone; Sus scrofa [Nakajin 1994]
- 2.651 mM for methylglyoxal; Sus scrofa [Nakajin 1994]
- 21 mM for Pyridine-4-aldehyde (pH 7.4, 25°C); Homo sapiens [Matsunaga 2008]
- 4.9 mM for NADP+; Bos taurus [Hiwatashi 1985]
- 54 mM for diacetyl (pH 7.4, 25°C); Homo sapiens [Matsunaga 2008]

kcat:
- 0.014 s-1 for 5beta-pregnane-3beta,20alpha-diol (pH 7.4, 25°C); Homo sapiens [Matsunaga 2008]
- 0.017 s-1 for 5beta-androstan-3beta-ol-17-one (pH 7.4, 25°C); Homo sapiens [Matsunaga 2008]
- 0.017 s-1 for 5beta-androstane-3beta,17beta-diol (pH 7.4, 25°C); Homo sapiens [Matsunaga 2008]
- 0.02 s-1 for dehydroepiandrosterone (wild-type, pH 7.4); Homo sapiens [Thomas 2007]
- 0.02 s-1 for NAD+ (mutant E192A, pH 7.4, 27°C); Homo sapiens [Thomas 2010]
- 0.02 s-1 for NAD+ (wild-type, presence of 2-mercatoethanol pH 7.4); Homo sapiens [Thomas 2007]
- 0.021 s-1 for dehydroepiandrosterone (wild-type, presence of 2-mercatoethanol pH 7.4); Homo sapiens [Thomas 2007]
- 0.022 s-1 for NAD+ (pH 7.4, 27°C, recombinant isozyme 3beta-HSD1 mutant Q240R); Homo sapiens [Thomas 2005]
- 0.022 s-1 for NAD+ (wild-type, pH 7.4); Homo sapiens [Thomas 2007]
- 0.023 s-1 for dehydroepiandrosterone (pH 7.4, 27°C, recombinant isozyme 3beta-HSD1 mutant Q240R); Homo sapiens [Thomas 2005]
- 0.0233 s-1 for allopregnanolone; Bos taurus [Wong 1999]
- 0.03 s-1 for dehydroepiandrosterone (mutant C111S, presence of 2-mercatoethanol pH 7.4); Homo sapiens [Thomas 2007]
- 0.03 s-1 for dehydroepiandrosterone (mutant E192A, pH 7.4, 27°C); Homo sapiens [Thomas 2010]
- 0.031 s-1 for NAD+ (mutant C111S, presence of 2-mercatoethanol pH 7.4); Homo sapiens [Thomas 2007]
- 0.032 s-1 for dehydroepiandrosterone (mutant C111S, pH 7.4); Homo sapiens [Thomas 2007]
- 0.033 s-1 for NAD+ (mutant C111S, pH 7.4); Homo sapiens [Thomas 2007]
- 0.0333 s-1 for androstenediol; Bos taurus [Wong 1999]
- 0.0333 s-1 for dehydroepiandrosterone; Bos taurus [Wong 1999]
- 0.038 s-1 for NAD+ (pH 7.4, 27°C, recombinant isozyme 3beta-HSD1 mutant Q105M); Homo sapiens [Thomas 2005]
- 0.04 s-1 for 16beta-hydroxy-dehydroepiandrosterone (wild-type 3beta-HSD1, pH 7.4, 27°C); Homo sapiens [Thomas 2010]
- 0.04 s-1 for dehydroepiandrosterone (mutant D61N, pH 7.4, 27°C); Homo sapiens [Thomas 2010]
- 0.04 s-1 for NAD+ (mutant C111A, presence of 2-mercatoethanol pH 7.4); Homo sapiens [Thomas 2007]
- 0.04 s-1 for NAD+ (mutant E192A, pH 7.4, 27°C); Homo sapiens [Thomas 2010]
- 0.04 s-1 for NAD+ (pH 7.4, 27°C, chimeric R195P-1 mutant of the enzyme (3beta-HSD1)); Homo sapiens [Pham 2017]
- 0.04 s-1 for pregnenolone; Bos taurus [Wong 1999]
- 0.041 s-1 for 5beta-Pregnan-3beta-ol-20-one (pH 7.4, 25°C); Homo sapiens [Matsunaga 2008]
- 0.043 s-1 for Dehydrolithocholic acid (pH 7.4, 25°C); Homo sapiens [Matsunaga 2008]
- 0.043 s-1 for NAD+ (mutant C72S, presence of 2-mercatoethanol pH 7.4); Homo sapiens [Thomas 2007]
- 0.047 s-1 for dehydroepiandrosterone (mutant C111A, presence of 2-mercatoethanol pH 7.4); Homo sapiens [Thomas 2007]
- 0.047 s-1 for NAD+ (mutant C72S, pH 7.4); Homo sapiens [Thomas 2007]
- 0.048 s-1 for dehydroepiandrosterone (mutant C83A, presence of 2-mercatoethanol pH 7.4); Homo sapiens [Thomas 2007]
- 0.048 s-1 for NAD+ (mutant C83A, presence of 2-mercatoethanol pH 7.4); Homo sapiens [Thomas 2007]
- 0.05 s-1 for 16beta-hydroxy-dehydroepiandrosterone (mutant R195R, pH 7.4, 27°C); Homo sapiens [Thomas 2010]
- 0.05 s-1 for all-trans-retinal (pH 7.4, 25°C); Homo sapiens [Matsunaga 2008]
- 0.05 s-1 for dehydroepiandrosterone (mutant C72S, presence of 2-mercatoethanol pH 7.4); Homo sapiens [Thomas 2007]
- 0.05 s-1 for dehydroepiandrosterone (wild-type 3beta-HSD1, pH 7.4, 27°C); Homo sapiens [Thomas 2010]
- 0.05 s-1 for NAD+ (wild-type 3beta-HSD1, pH 7.4, 27°C); Homo sapiens [Thomas 2010]
- 0.053 s-1 for dehydroepiandrosterone (mutant C72S, pH 7.4); Homo sapiens [Thomas 2007]
- 0.055 s-1 for dehydroepiandrosterone (27°C, pH 7.4); Homo sapiens [Thomas 2004a]
- 0.055 s-1 for dehydroepiandrosterone (in 0.02 M potassium phosphate buffer, pH 7.4); Homo sapiens [Thomas 2009]
- 0.055 s-1 for dehydroepiandrosterone (mutant C83A, pH 7.4); Homo sapiens [Thomas 2007]
- 0.055 s-1 for dehydroepiandrosterone (pH 7.4, 27°C, recombinant wild-type isozyme 3beta-HSD1); Homo sapiens [Thomas 2005]
- 0.055 s-1 for dehydroepiandrosterone (pH 7.4, 27°C, wild-type enzyme); Homo sapiens [Pham 2017]
- 0.055 s-1 for dehydroepiandrosterone (wild-type, pH 7.4, 27°C); Homo sapiens [Thomas 2011b]
- 0.057 s-1 for NAD+ (mutant C83A, pH 7.4); Homo sapiens [Thomas 2007]
- 0.058 s-1 for NAD+ (in 0.02 M potassium phosphate buffer, pH 7.4); Homo sapiens [Thomas 2009]
- 0.058 s-1 for NAD+ (pH 7.4, 27°C, recombinant wild-type isozyme 3beta-HSD1); Homo sapiens [Thomas 2005]
- 0.06 s-1 for dehydroepiandrosterone (27°C, pH 7.4); Homo sapiens [Thomas 2002b]
- 0.06 s-1 for dehydroepiandrosterone (mutant C111A, pH 7.4); Homo sapiens [Thomas 2007]
- 0.06 s-1 for dehydroepiandrosterone (mutant E192A, pH 7.4, 27°C); Homo sapiens [Thomas 2010]
- 0.06 s-1 for NAD+ (27°C, pH 7.4); Homo sapiens [Thomas 2004a]
- 0.06 s-1 for NAD+ (mutant D61N, pH 7.4, 27°C); Homo sapiens [Thomas 2010]
- 0.06 s-1 for NAD+ (pH 7.4, 27°C, chimeric S194G-1 mutant of the enzyme (3beta-HSD1)); Homo sapiens [Pham 2017]
- 0.062 s-1 for dehydroepiandrosterone (pH 7.4, 27°C, recombinant wild-type isozyme 3beta-HSD1); Homo sapiens [Thomas 2002b]
- 0.063 s-1 for 5beta-pregnane-3,20-dione (pH 7.4, 25°C); Homo sapiens [Matsunaga 2008]
- 0.063 s-1 for NAD+ (mutant C111A, pH 7.4); Homo sapiens [Thomas 2007]
- 0.07 s-1 for 16alpha-hydroxy-dehydroepiandrosterone (mutant R195R, pH 7.4, 27°C); Homo sapiens [Thomas 2010]
- 0.07 s-1 for 5beta-pregnan-20alpha-ol-3-one (pH 7.4, 25°C); Homo sapiens [Matsunaga 2008]
- 0.07 s-1 for NAD+ (27°C, pH 7.4); Homo sapiens [Thomas 2002b]
- 0.075 s-1 for (S)-phenyl-1-butanol (pH 7.4, 25°C); Homo sapiens [Matsunaga 2008]
- 0.075 s-1 for dehydroepiandrosterone (mutant Q105M, pH 7.4, 27°C); Homo sapiens [Thomas 2011b]
- 0.075 s-1 for dehydroepiandrosterone (pH 7.4, 27°C, recombinant isozyme 3beta-HSD2 mutant Q105M); Homo sapiens [Thomas 2005]
- 0.077 s-1 for 5beta-androstane-3,17-dione (pH 7.4, 25°C); Homo sapiens [Matsunaga 2008]
- 0.08 s-1 for NAD+ (27°C, pH 7.4, H156Y mutant 3beta-HSD1); Homo sapiens [Thomas 2002b]
- 0.083 s-1 for 5beta-androstan-17beta-ol-3-one (pH 7.4, 25°C); Homo sapiens [Matsunaga 2008]
- 0.087 s-1 for dehydroepiandrosterone (mutant C72F, pH 7.4); Homo sapiens [Thomas 2007]
- 0.087 s-1 for dehydroepiandrosterone (mutant C72F, presence of 2-mercatoethanol pH 7.4); Homo sapiens [Thomas 2007]
- 0.087 s-1 for NAD+ (mutant C72F, pH 7.4); Homo sapiens [Thomas 2007]
- 0.087 s-1 for NAD+ (mutant C72F, presence of 2-mercatoethanol pH 7.4); Homo sapiens [Thomas 2007]
- 0.09 s-1 for 16alpha-hydroxy-dehydroepiandrosterone (wild-type 3beta-HSD1, pH 7.4, 27°C); Homo sapiens [Thomas 2010]
- 0.09 s-1 for dehydroepiandrosterone (mutant R195R, pH 7.4, 27°C); Homo sapiens [Thomas 2010]
- 0.093 s-1 for dehydroepiandrosterone (mutant P195R, pH 7.4, 27°C); Homo sapiens [Thomas 2011b]
- 0.095 s-1 for 5alpha-dihydrotestosterone (pH 7.4, 25°C); Homo sapiens [Matsunaga 2008]
- 0.097 s-1 for 5alpha-androstane-3,17-dione (pH 7.4, 25°C); Homo sapiens [Matsunaga 2008]
- 0.1 s-1 for NAD+ (mutant R195P, pH 7.4, 27°C); Homo sapiens [Thomas 2010]
- 0.1 s-1 for NAD+ (pH 7.4, 27°C, wild-type enzyme); Homo sapiens [Pham 2017]
- 0.11 s-1 for NAD+ (wild-type 3beta-HSD2, pH 7.4, 27°C); Homo sapiens [Thomas 2010]
- 0.113 s-1 for dehydroepiandrosterone (mutant Q105M, pH 7.4, 27°C); Homo sapiens [Thomas 2011b]
- 0.113 s-1 for dehydroepiandrosterone (pH 7.4, 27°C, recombinant isozyme 3beta-HSD1 mutant Q105M); Homo sapiens [Thomas 2005]
- 0.115 s-1 for dehydroepiandrosterone (pH 7.4, 27°C, recombinant wild-type isozyme 3beta-HSD2); Homo sapiens [Thomas 2002b]
- 0.118 s-1 for dehydroepiandrosterone (mutant H156Y, pH 7.4, 27°C); Homo sapiens [Thomas 2011b]
- 0.118 s-1 for dehydroepiandrosterone (pH 7.4, 27°C, recombinant wild-type isozyme 3beta-HSD2); Homo sapiens [Thomas 2005]
- 0.118 s-1 for NAD+ (pH 7.4, 27°C, recombinant wild-type isozyme 3beta-HSD2); Homo sapiens [Thomas 2005]
- 0.118 s-1 for NAD+ (pH 7.4, 27°C, wild-type enzyme); Homo sapiens [Pham 2017]
- 0.12 s-1 for dehydroepiandrosterone (27°C, pH 7.4); Homo sapiens [Thomas 2002b]
- 0.12 s-1 for dehydroepiandrosterone (27°C, pH 7.4, H156Y mutant 3beta-HSD1); Homo sapiens [Thomas 2002b]
- 0.12 s-1 for dehydroepiandrosterone (mutant R195P, pH 7.4, 27°C); Homo sapiens [Thomas 2010]
- 0.12 s-1 for dehydroepiandrosterone (pH 7.4, 27°C, recombinant mutant H156Y); Homo sapiens [Thomas 2002b]
- 0.12 s-1 for NAD+ (27°C, pH 7.4); Homo sapiens [Thomas 2002b]
- 0.12 s-1 for NAD+ (pH 7.4, 27°C, wild-type enzyme); Homo sapiens [Pham 2017]
- 0.128 s-1 for dehydroepiandrosterone (pH 7.4, 27°C, chimeric R195P-1 mutant of the enzyme (3beta-HSD1)); Homo sapiens [Pham 2017]
- 0.13 s-1 for dehydroepiandrosterone (mutant R195P, pH 7.4, 27°C); Homo sapiens [Thomas 2011b]
- 0.13 s-1 for dehydroepiandrosterone (pH 7.4, 27°C, chimeric S194G-1 mutant of the enzyme (3beta-HSD1)); Homo sapiens [Pham 2017]
- 0.14 s-1 for 16beta-hydroxy-dehydroepiandrosterone (wild-type 3beta-HSD2, pH 7.4, 27°C); Homo sapiens [Thomas 2010]
- 0.14 s-1 for dehydroepiandrosterone (wild-type 3beta-HSD2, pH 7.4, 27°C); Homo sapiens [Thomas 2010]
- 0.145 s-1 for dehydroepiandrosterone (pH 7.4, 27°C, wild-type enzyme); Homo sapiens [Pham 2017]
- 0.145 s-1 for dehydroepiandrosterone (wild-type, pH 7.4, 27°C); Homo sapiens [Thomas 2011b]
- 0.145 s-1 for NAD+ (pH 7.4, 27°C, recombinant isozyme 3beta-HSD2 mutant Q105M); Homo sapiens [Thomas 2005]
- 0.15 s-1 for 16alpha-hydroxy-dehydroepiandrosterone (mutant R195P, pH 7.4, 27°C); Homo sapiens [Thomas 2010]
- 0.15 s-1 for 16alpha-hydroxy-dehydroepiandrosterone (wild-type 3beta-HSD2, pH 7.4, 27°C); Homo sapiens [Thomas 2010]
- 0.15 s-1 for 16beta-hydroxy-dehydroepiandrosterone (mutant R195P, pH 7.4, 27°C); Homo sapiens [Thomas 2010]
- 0.17 s-1 for NAD+ (mutant R195R, pH 7.4, 27°C); Homo sapiens [Thomas 2010]
- 0.18 s-1 for (S)-1-indanol (pH 7.4, 25°C); Homo sapiens [Matsunaga 2008]
- 0.187 s-1 for NAD+ (pH 7.4, 27°C, recombinant isozyme 3beta-HSD2 mutant R240Q); Homo sapiens [Thomas 2005]
- 0.217 s-1 for dehydroepiandrosterone (pH 7.4, 27°C, recombinant isozyme 3beta-HSD2 mutant R240Q); Homo sapiens [Thomas 2005]
- 0.25 s-1 for (S)-1-tetralol (pH 7.4, 25°C); Homo sapiens [Matsunaga 2008]
- 0.31 s-1 for NADH (mutant E192A, pH 7.4, 27°C); Homo sapiens [Thomas 2010]
- 0.64 s-1 for dehydroepiandrosterone (pH 7.8, 30°C); Bufo gargarizans [Xu 2018]
- 0.65 s-1 for menadione (pH 7.4, 25°C); Homo sapiens [Matsunaga 2008]
- 0.69 s-1 for NADH (mutant E192A, pH 7.4, 27°C); Homo sapiens [Thomas 2010]
- 0.75 s-1 for NADH (wild-type 3beta-HSD1, pH 7.4, 27°C); Homo sapiens [Thomas 2010]
- 0.76 s-1 for NADH (mutant D61N, pH 7.4, 27°C); Homo sapiens [Thomas 2010]
- 0.85 s-1 for n-butyrophenone (pH 7.4, 25°C); Homo sapiens [Matsunaga 2008]
- 0.88 s-1 for 1,4-Naphthoquinone (pH 7.4, 25°C); Homo sapiens [Matsunaga 2008]
- 1.03 s-1 for NADH (mutant R195P, pH 7.4, 27°C); Homo sapiens [Thomas 2010]
- 1.48 s-1 for pregnenolone (pH 8.5, 37°C); Mycobacterium tuberculosis [Yang 2007]
- 1.49 s-1 for NADH (mutant R195R, pH 7.4, 27°C); Homo sapiens [Thomas 2010]
- 1.65 s-1 for NADH (wild-type 3beta-HSD2, pH 7.4, 27°C); Homo sapiens [Thomas 2010]
- 11.6 s-1 for dehydroepiandrosterone (pH 8.5, 37°C); Mycobacterium tuberculosis [Yang 2007]
- 11.8 s-1 for 9,10-phenanthrenequinone (pH 7.4, 25°C); Homo sapiens [Matsunaga 2008]
- 1145.21 s-1 for pregnenolone (pH 7.2, 30°C); Solanum lycopersicum [Lee 2019]
- 16.3 s-1 for 2,3-Hexanedione (pH 7.4, 25°C); Homo sapiens [Matsunaga 2008]
- 16.7 s-1 for 4-nitrobenzaldehyde (pH 7.4, 25°C); Homo sapiens [Matsunaga 2008]
- 2 s-1 for 4-benzoylpyridine (pH 7.4, 25°C); Homo sapiens [Matsunaga 2008]
- 2 s-1 for 6-tert-butyl-2,3-epoxy-5-cyclohexene-1,4-dione (pH 7.4, 25°C); Homo sapiens [Matsunaga 2008]
- 2 s-1 for valerophenone (pH 7.4, 25°C); Homo sapiens [Matsunaga 2008]
- 2.7 s-1 for hexanophenone (pH 7.4, 25°C); Homo sapiens [Matsunaga 2008]
- 2.8 s-1 for pregnenolone (pH 7.8, 30°C); Bufo gargarizans [Xu 2018]
- 26.7 s-1 for 2,3-Pentanedione (pH 7.4, 25°C); Homo sapiens [Matsunaga 2008]
- 2769.17 s-1 for dehydrotomatidine (pH 7.2, 30°C); Solanum lycopersicum [Lee 2019]
- 28.3 s-1 for diacetyl (pH 7.4, 25°C); Homo sapiens [Matsunaga 2008]
- 3.7 s-1 for 4,4'-dimethylbenzil (pH 7.4, 25°C); Homo sapiens [Matsunaga 2008]
- 31.7 s-1 for benzil (pH 7.4, 25°C); Homo sapiens [Matsunaga 2008]
- 31.7 s-1 for isatin (pH 7.4, 25°C); Homo sapiens [Matsunaga 2008]
- 33.3 s-1 for 4-hexanoylpyridine (pH 7.4, 25°C); Homo sapiens [Matsunaga 2008]
- 33.3 s-1 for dimethyl-2-oxo-glutarate (pH 7.4, 25°C); Homo sapiens [Matsunaga 2008]
- 4.7 s-1 for Pyridine-4-aldehyde (pH 7.4, 25°C); Homo sapiens [Matsunaga 2008]
- 40.2 s-1 for 2,3-heptanedione (pH 7.4, 25°C); Homo sapiens [Matsunaga 2008]
- 41.7 s-1 for 1-phenylisatin (pH 7.4, 25°C); Homo sapiens [Matsunaga 2008]

kcat/KM:
- 0.0028 mM-1 s-1 for dehydroepiandrosterone (mutant H156Y, pH 7.4, 27°C); Homo sapiens [Thomas 2011b]
- 0.0028 mM-1 s-1 for dehydroepiandrosterone (mutant Q105M, pH 7.4, 27°C); Homo sapiens [Thomas 2011b]
- 0.003 mM-1 s-1 for dehydroepiandrosterone (mutant Q105M, pH 7.4, 27°C); Homo sapiens [Thomas 2011b]
- 0.0073 mM-1 s-1 for dehydroepiandrosterone (wild-type, pH 7.4, 27°C); Homo sapiens [Thomas 2011b]
- 0.012 mM-1 s-1 for dehydroepiandrosterone (mutant P195R, pH 7.4, 27°C); Homo sapiens [Thomas 2011b]
- 0.012 mM-1 s-1 for dehydroepiandrosterone (mutant R195P, pH 7.4, 27°C); Homo sapiens [Thomas 2011b]
- 0.015 mM-1 s-1 for dehydroepiandrosterone (wild-type, pH 7.4, 27°C); Homo sapiens [Thomas 2011b]
- 0.176 mM-1 s-1 for NAD+ (pH 7.4, 27°C, chimeric S194G-1 mutant of the enzyme (3beta-HSD1)); Homo sapiens [Pham 2017]
- 0.83 mM-1 s-1 for NAD+ (mutant E192A, pH 7.4, 27°C); Homo sapiens [Thomas 2010]
- 0.93 mM-1 s-1 for dehydroepiandrosterone (pH 7.4, 27°C, wild-type enzyme); Homo sapiens [Pham 2017]
- 1 mM-1 s-1 for dehydroepiandrosterone (mutant E192A, pH 7.4, 27°C); Homo sapiens [Thomas 2010]
- 1 mM-1 s-1 for NAD+ (mutant D61N, pH 7.4, 27°C); Homo sapiens [Thomas 2010]
- 1.33 mM-1 s-1 for NAD+ (mutant E192A, pH 7.4, 27°C); Homo sapiens [Thomas 2010]
- 1.33 mM-1 s-1 for NAD+ (wild-type 3beta-HSD2, pH 7.4, 27°C); Homo sapiens [Thomas 2010]
- 1.37 mM-1 s-1 for NAD+ (pH 7.4, 27°C, wild-type enzyme); Homo sapiens [Pham 2017]
- 1.4 mM-1 s-1 for NAD+ (pH 7.4, 27°C, wild-type enzyme); Homo sapiens [Pham 2017]
- 1.64 mM-1 s-1 for NAD+ (pH 7.4, 27°C, chimeric R195P-1 mutant of the enzyme (3beta-HSD1)); Homo sapiens [Pham 2017]
- 1.66 mM-1 s-1 for NAD+ (wild-type 3beta-HSD1, pH 7.4, 27°C); Homo sapiens [Thomas 2010]
- 10 mM-1 s-1 for dehydroepiandrosterone (mutant D61N, pH 7.4, 27°C); Homo sapiens [Thomas 2010]
- 10.16 mM-1 s-1 for 16alpha-hydroxy-dehydroepiandrosterone (wild-type 3beta-HSD2, pH 7.4, 27°C); Homo sapiens [Thomas 2010]
- 10.33 mM-1 s-1 for 16beta-hydroxy-dehydroepiandrosterone (mutant R195P, pH 7.4, 27°C); Homo sapiens [Thomas 2010]
- 10.48 mM-1 s-1 for dehydroepiandrosterone (pH 7.4, 27°C, chimeric S194G-1 mutant of the enzyme (3beta-HSD1)); Homo sapiens [Pham 2017]
- 106 mM-1 s-1 for NADH (mutant D61N, pH 7.4, 27°C); Homo sapiens [Thomas 2010]
- 106 mM-1 s-1 for NADH (mutant E192A, pH 7.4, 27°C); Homo sapiens [Thomas 2010]
- 11.21 mM-1 s-1 for dehydroepiandrosterone (mutant R195P, pH 7.4, 27°C); Homo sapiens [Thomas 2010]
- 11.96 mM-1 s-1 for dehydroepiandrosterone (pH 7.4, 27°C, chimeric R195P-1 mutant of the enzyme (3beta-HSD1)); Homo sapiens [Pham 2017]
- 12.12 mM-1 s-1 for pregnenolone (pH 7.8, 30°C); Bufo gargarizans [Xu 2018]
- 12.16 mM-1 s-1 for dehydroepiandrosterone (mutant R195R, pH 7.4, 27°C); Homo sapiens [Thomas 2010]
- 125 mM-1 s-1 for NADH (mutant E192A, pH 7.4, 27°C); Homo sapiens [Thomas 2010]
- 131 mM-1 s-1 for NADH (wild-type 3beta-HSD2, pH 7.4, 27°C); Homo sapiens [Thomas 2010]
- 14.83 mM-1 s-1 for dehydroepiandrosterone (wild-type 3beta-HSD1, pH 7.4, 27°C); Homo sapiens [Thomas 2010]
- 14.86 mM-1 s-1 for dehydroepiandrosterone (pH 7.4, 27°C, wild-type enzyme); Homo sapiens [Pham 2017]
- 15 mM-1 s-1 for 16alpha-hydroxy-dehydroepiandrosterone (wild-type 3beta-HSD1, pH 7.4, 27°C); Homo sapiens [Thomas 2010]
- 163 mM-1 s-1 for NADH (wild-type 3beta-HSD1, pH 7.4, 27°C); Homo sapiens [Thomas 2010]
- 19.1 mM-1 s-1 for 16alpha-hydroxy-dehydroepiandrosterone (mutant R195R, pH 7.4, 27°C); Homo sapiens [Thomas 2010]
- 2.65 mM-1 s-1 for dehydroepiandrosterone (pH 7.8, 30°C); Bufo gargarizans [Xu 2018]
- 271 mM-1 s-1 for NADH (mutant R195R, pH 7.4, 27°C); Homo sapiens [Thomas 2010]
- 280 mM-1 s-1 for NADH (mutant R195P, pH 7.4, 27°C); Homo sapiens [Thomas 2010]
- 3.16 mM-1 s-1 for NAD+ (mutant R195R, pH 7.4, 27°C); Homo sapiens [Thomas 2010]
- 34.5 mM-1 s-1 for 16beta-hydroxy-dehydroepiandrosterone (wild-type 3beta-HSD1, pH 7.4, 27°C); Homo sapiens [Thomas 2010]
- 35.5 mM-1 s-1 for 16beta-hydroxy-dehydroepiandrosterone (mutant R195R, pH 7.4, 27°C); Homo sapiens [Thomas 2010]
- 4.8 mM-1 s-1 for NAD+ (pH 7.4, 27°C, wild-type enzyme); Homo sapiens [Pham 2017]
- 4.83 mM-1 s-1 for NAD+ (mutant R195P, pH 7.4, 27°C); Homo sapiens [Thomas 2010]
- 7.33 mM-1 s-1 for dehydroepiandrosterone (mutant E192A, pH 7.4, 27°C); Homo sapiens [Thomas 2010]
- 7.33 mM-1 s-1 for dehydroepiandrosterone (wild-type 3beta-HSD2, pH 7.4, 27°C); Homo sapiens [Thomas 2010]
- 7.66 mM-1 s-1 for 16beta-hydroxy-dehydroepiandrosterone (wild-type 3beta-HSD2, pH 7.4, 27°C); Homo sapiens [Thomas 2010]
- 7.83 mM-1 s-1 for 16alpha-hydroxy-dehydroepiandrosterone (mutant R195P, pH 7.4, 27°C); Homo sapiens [Thomas 2010]
- 9.29 mM-1 s-1 for dehydroepiandrosterone (pH 7.4, 27°C, wild-type enzyme); Homo sapiens [Pham 2017]

Specific activity:
- androstenone concentration in different tissues, overview; Sus scrofa [Nicolau-Solano 2006]
- 0.0016 µmol/min/mg; Digitalis lanata [Finsterbusch 1999]
- 0.0033 µmol/min/mg (7alpha,25-dihydroxycholesterol as substrate); Sus scrofa [Furster 1996]
- 0.0041 µmol/min/mg; Sus scrofa [Nakajin 1994]
- 0.0043 µmol/min/mg (mitochondria); Bos taurus [Cherradi 1994]
- 0.0062 µmol/min/mg (wild type, microsomes); Homo sapiens [Thomas 1999]
- 0.0091 µmol/min/mg (placental microsomes, 3beta-HSD activity); Homo sapiens [Nash 1994]
- 0.0099 µmol/min/mg (wild type, mitochondria); Homo sapiens [Thomas 1999]
- 0.0145 µmol/min/mg (Sf9-cells, 3beta-HSD activity); Homo sapiens [Nash 1994]
- 0.0158 µmol/min/mg (microsomes); Bos taurus [Cherradi 1994]
- 0.0172 µmol/min/mg (placental microsomes, isomerase activity); Homo sapiens [Nash 1994]
- 0.0225 µmol/min/mg (283-310 deletion, cytosol); Homo sapiens [Thomas 1999]
- 0.0257 µmol/min/mg (Sf9-cells, isomerase activity); Homo sapiens [Nash 1994]
- 0.0524 µmol/min/mg; Homo sapiens [Thomas 2001]
- 0.155 µmol/min/mg; Homo sapiens [Huang 2000]
- 0.175 µmol/min/mg (3beta,7alpha-dihydroxy-5-cholestenoic acid as substrate); Sus scrofa [Furster 1996]
- 0.19 µmol/min/mg (purification step D); Ovis aries [Ford 1974]
- 0.677 µmol/min/mg; Bos taurus [Hiwatashi 1985]
- 0.838 µmol/min/mg (7alpha,27-dihydroxycholesterol as substrate); Sus scrofa [Furster 1996]
- 1.489 µmol/min/mg (7alpha-hydroxycholesterol as substrate); Sus scrofa [Furster 1996]
- 2.88 µmol/min/mg; Sus scrofa [Furster 1996]
- 45 µmol/min/mg; Bos taurus [Cheatum 1966]
- 88.9 µmol/min/mg; Pseudomonas sp. [Shikita 1979]
- 88.9 µmol/min/mg (purified enzyme); Pseudomonas sp. [Shikita 1979]

References:
[Ford 1974] Ford, H.C.; Engel, L.L. Purification and properties of the DELTA5-3-beta-hydroxysteroid dehydrogenase-isomerase system of sheep adrenal cortical microsomes (1974), J. Biol. Chem., 249, 1363-1368.
[Hiwatashi 1985] Hiwatashi, A.; Hamamoto, I.; Ichikawa, Y. Purification and kinetic properties of 3beta-hydroxysteroid dehydrogenase from bovine adrenocortical microsomes (1985), J. Biochem., 98, 1519-1526.
[Shikita 1979] Shikita, M.; Talalay, P. Preparation of highly purified 3alpha- and 3beta-hydroxysteroid dehydrogenases from Pseudomonas sp (1979), Anal. Biochem., 95, 286-292.
[Cheatum 1966] Cheatum, S.G.; Warren, J.C. Purification and properties of 3-beta-hydroxysteroid dehydrogenase and delta-5-3-ketosteroid isomerase from bovine corpora lutea (1966), Biochim. Biophys. Acta, 122, 1-13.
[Koritz 1964] Koritz, S.B. The conversion of pregnenolone to progesterone by small particles from rat adrenal (1964), Biochemistry, 3, 1098-1102.
[Huang 2000] Huang, Y.W.; Lu, M.L.; Qi, H.; Lin, S.X. Membrane-bound human 3beta-hydroxysteroid dehydrogenase: overexpression with his-tag using a baculvirus system and single-step purification (2000), Protein Expr. Purif., 18, 169-174.
[Thomas 2001] Thomas, J.L.; Mason, J.I.; Blanco, G.; Veisaga, M.L. The engineered, cytosolic form of human type I 3beta-hydroxysteroid dehydrogenase/isomerase: purification, characterization and crystallization (2001), J. Mol. Endocrinol., 27, 77-83.
[Thomas 1999] Thomas, J.L.; Evans, B.W.; Blanco, G.; Mason, J.I.; Strickler, R.C. Creation of a fully active, cytosolic form of human type I 3beta-hydroxysteroid dehydrogenase/isomerase by the deletion of a membrane-spanning domain (1999), J. Mol. Endocrinol., 23, 231-239.
[Wong 1999] Wong, C.K.; Keung, W.M. Bovine adrenal 3beta-hydroxysteroid dehydrogenase (E.C. 1.1.1.145)/5-ene-4-ene isomerase (E.C. 5.3.3.1): characterization and its inhibition by isoflavones (1999), J. Steroid Biochem. Mol. Biol., 71, 191-202.
[Cherradi 1994] Cherradi, N.; Defaye, G.; Chambaz, E.M. Characterization of the 3beta-hydroxysteroid dehydrogenase activity associated with bovine adrenocortical mitochondria (1994), Endocrinology, 134, 1358-1364.
[Furster 1996] Furster, C.; Zhang, J.; Toll, A. Purification of a 3beta-hydroxy-D5-C27-steroid dehydrogenase from pig liver microsomes active in major and alternative pathways of bile acid biosynthesis (1996), J. Biol. Chem., 271, 20903-20907.
[Nakajin 1994] Nakajin, S.; Ishii, A.; Shinoda, M. Purification and characterization of 5alpha-dihydrotestosterone 3beta-hydroxysteroid dehydrogenase from mature pig testicular cytosol (1994), Biol. Pharm. Bull., 17, 1155-1160.
[Nash 1994] Nash, W.E.; Mercer, R.W.; Blanco, G.; Strickler, R.C.; Mason, J.I.; Thomas, J.L. Over-expression of human type I (placental) 3beta-hydroxy-5-ene-steroid dehydrogenase/isomerase in insect cells infected with recombinant baculovirus (1994), J. Steroid Biochem. Mol. Biol., 50, 235-240.
[Finsterbusch 1999] Finsterbusch, A.; Lindemann, P.; Grimm, R.; Eckerskorn, C.; Luckner, M. DELTA5-3beta-Hydroxysteroid dehydrogenase from Digitalis lanata Ehrh. - a multifunctional enzyme in steroid metabolism? (1999), Planta, 209, 478-486.
[Thomas 2002a] Thomas, J.L.; Mason, J.I.; Brandt, S.; Norris, W. Differences in substrate and inhibitor kinetics of human type 1 and type 2 3beta-hydroxysteroid dehydrogenase are explained by the type 1 mutant, H156Y (2002), Endocr. Res., 28, 471-475.
[Thomas 2002b] Thomas, J.L.; Mason, J.I.; Brandt, S.; Spencer, B.R., Jr.; Norris, W. Structure/function relationships responsible for the kinetic differences between human type 1 and type 2 3beta-hydroxysteroid dehydrogenase and for the catalysis of the type 1 activity (2002), J. Biol. Chem., 277, 42795-42801.
[Thomas 2004a] Thomas, J.L.; Duax, W.L.; Addlagatta, A.; Scaccia, L.A.; Frizzell, K.A.; Carloni, S.B. Serine 124 completes the Tyr, Lys and Ser triad responsible for the catalysis of human type 1 3beta-hydroxysteroid dehydrogenase (2004), J. Mol. Endocrinol., 33, 253-261.
[Thomas 2004b] Thomas, J.L.; Duax, W.L.; Addlagatta, A.; Kacsoh, B.; Brandt, S.E.; Norris, W.B. Structure/function aspects of human 3beta-hydroxysteroid dehydrogenase (2004), Mol. Cell. Endocrinol., 215, 73-82.
[Thomas 2005] Thomas, J.L.; Boswell, E.L.; Scaccia, L.A.; Pletnev, V.; Umland, T.C. Identification of key amino acids responsible for the substantially higher affinities of human type 1 3beta-hydroxysteroid dehydrogenase/isomerase (3b-HSD1) for substrates, coenzymes, and inhibitors relative to human 3b-HSD2 (2005), J. Biol. Chem., 280, 21321-21328.
[Nicolau-Solano 2006] Nicolau-Solano, S.I.; McGivan, J.D.; Whittington, F.M.; Nieuwhof, G.J.; Wood, J.D.; Doran, O. Relationship between the expression of hepatic but not testicular 3beta-hydroxysteroid dehydrogenase with androstenone deposition in pig adipose tissue (2006), J. Anim. Sci., 84, 2809-2817.
[Matsunaga 2008] Matsunaga, T.; Endo, S.; Maeda, S.; Ishikura, S.; Tajima, K.; Tanaka, N.; Nakamura, K.T.; Imamura, Y.; Hara, A. Characterization of human DHRS4: An inducible short-chain dehydrogenase/reductase enzyme with 3beta-hydroxysteroid dehydrogenase activity (2008), Arch. Biochem. Biophys., 477, 339-347.
[Yang 2007] Yang, X.; Dubnau, E.; Smith, I.; Sampson, N.S. Rv1106c from Mycobacterium tuberculosis is a 3beta-hydroxysteroid dehydrogenase (2007), Biochemistry, 46, 9058-9067.
[Thomas 2007] Thomas, J.L.; Huether, R.; Mack, V.L.; Scaccia, L.A.; Stoner, R.C.; Duax, W.L. Structure/function of human type 1 3beta-hydroxysteroid dehydrogenase: An intrasubunit disulfide bond in the Rossmann-fold domain and a Cys residue in the active site are critical for substrate and coenzyme utilization (2007), J. Steroid Biochem. Mol. Biol., 107, 80-87.
[Herl 2007] Herl, V.; Frankenstein, J.; Meitinger, N.; Mueller-Uri, F.; Kreis, W. Delta5-3beta-hydroxysteroid dehydrogenase (3betaHSD) from Digitalis lanata. Heterologous expression and characterisation of the recombinant enzyme (2007), Planta Med., 73, 704-710.
[Thomas 2009] Thomas, J.L.; Bucholtz, K.M.; Sun, J.; Mack, V.L.; Kacsoh, B. Structural basis for the selective inhibition of human 3beta-hydroxysteroid dehydrogenase 1 in human breast tumor MCF-7 cells (2009), Mol. Cell. Endocrinol., 301, 174-182.
[Thomas 2010] Thomas, J.L.; Mack, V.L.; Sun, J.; Terrell, J.R.; Bucholtz, K.M. The functions of key residues in the inhibitor, substrate and cofactor sites of human 3beta-hydroxysteroid dehydrogenase type 1 are validated by mutagenesis (2010), J. Steroid Biochem. Mol. Biol., 120, 192-199.
[Thomas 2011b] Thomas, J.; Bucholtz, K.; Kacsoh, B. Selective inhibition of human 3beta-hydroxysteroid dehydrogenase type 1 as a potential treatment for breast cancer (2011), J. Steroid Biochem. Mol. Biol., 125, 57-65.
[Zhang 2019] Zhang, S.; Mo, J.; Wang, Y.; Ni, C.; Li, X.; Zhu, Q.; Ge, R.S. Endocrine disruptors of inhibiting testicular 3beta-hydroxysteroid dehydrogenase (2019), Chem. Biol. Interact., 303, 90-97 .
[Xu 2018] Xu, D.; Wu, M.; Li, X.; Xia, M.; Liu, D.; Dai, Y.; Yu, Q.; Wu, B.; Wang, D. Cloning, prokaryotic expression and function of the Bufo bufo gargarizans 3beta-hydroxysteroid dehydrogenase (3betaHSD) gene (2018), Int. J. Biol. Macromol., 120, 673-682 .
[Pham 2017] Pham, J.H.; Will, C.M.; Mack, V.L.; Halbert, M.; Conner, E.A.; Bucholtz, K.M.; Thomas, J.L. Structure-function relationships for the selective inhibition of human 3beta-hydroxysteroid dehydrogenase type 1 by a novel androgen analog (2017), J. Steroid Biochem. Mol. Biol., 174, 257-264 .
[Lee 2019] Lee, H.J.; Nakayasu, M.; Akiyama, R.; Kobayashi, M.; Miyachi, H.; Sugimoto, Y.; Umemoto, N.; Saito, K.; Muranaka, T.; Mizutani, M. Identification of a 3beta-hydroxysteroid dehydrogenase/ 3-ketosteroid reductase involved in alpha-tomatine biosynthesis in tomato (2019), Plant Cell Physiol., 60, 1304-1315 .